Organism: Solidesulfovibrio magneticus (strain ATCC 700980 / DSM 13731 / RS-1) (Desulfovibrio magneticus)

Sub-pathway: D-glyceraldehyde 3-phosphate and glycerone phosphate from D-glucose
Step 2 of 4: Glucose-6-phosphate isomerase, gene pgi (DMR_22840), UniProt C4XST3, EC 5.3.1.9
  alpha-D-glucose 6-phosphate = beta-D-fructose 6-phosphate [RHEA:11816]
  Location: Cytoplasm
  Evidence for the pathway: by sequence model

Sub-pathway: pyruvate from D-glyceraldehyde 3-phosphate
Step 3 of 5: 2,3-bisphosphoglycerate-dependent phosphoglycerate mutase, gene gpmA (DMR_31320), UniProt C4XIQ5, EC 5.4.2.11
  (2R)-2-phosphoglycerate = (2R)-3-phosphoglycerate [RHEA:15901]
  Evidence for the pathway: by sequence model
Step 4 of 5: Enolase, gene eno (DMR_11660), UniProt C4XLR9, EC 4.2.1.11
  (2R)-2-phosphoglycerate = phosphoenolpyruvate + H2O [RHEA:10164]
  Cofactors: Mg(2+)
  Location: Cytoplasm. Secreted. Cell surface
  Function: Catalyzes the reversible conversion of 2-phosphoglycerate (2-PG) into phosphoenolpyruvate (PEP). It is essential for the degradation of carbohydrates via glycolysis.
  Evidence for the pathway: by sequence model

Pathway: glycolysis (carbohydrate degradation) in Solidesulfovibrio magneticus (strain ATCC 700980 / DSM 13731 / RS-1) (Desulfovibrio magneticus).
